Caption: 0-1H and 0-2H pathways – High-sensitivity cardiac troponin (hs-cTn)
Paper: Diretriz Brasileira de Atendimento à Dor Torácica na Unidade de Emergência – 2025. Pedro Gabriel Melo de Barros e Silva, et al. Arq Bras Cardiol. 2025;122(9). PMC12981354, F11
Pathway figure: 0-1H and 0-2H pathways – High-sensitivity cardiac troponin (hs-cTn)
